chitobiose PTS permease

Organism: Escherichia coli K-12

Subunits:
N,N'-diacetylchitobiose-specific phosphotransferase enzyme IIA component (chbA, UniProt P69791), EC 2.7.1.-. Involved in sugar:hydrogen symporter activity. The phosphoenolpyruvate-dependent sugar phosphotransferase system (PTS), a major carbohydrate active -transport system, catalyzes the phosphorylation of incoming sugar substrates concomitant with their translocation across the cell membrane. This system is involved in N,N'-diacetylchitobiose transport.
N,N'-diacetylchitobiose-specific phosphotransferase enzyme IIB component (chbB, UniProt P69795), EC 2.7.1.69. Involved in protein-N(PI)-phosphohistidine-sugar phosphotransferase activity. The phosphoenolpyruvate-dependent sugar phosphotransferase system (sugar PTS), a major carbohydrate active -transport system, catalyzes the phosphorylation of incoming sugar substrates concomitantly with their translocation across the cell membrane. This system is involved in N,N'-diacetylchitobiose transport.
N,N'-diacetylchitobiose permease IIC component (chbC, UniProt P17334). Involved in sugar:hydrogen symporter activity. The phosphoenolpyruvate-dependent sugar phosphotransferase system (PTS), a major carbohydrate active -transport system, catalyzes the phosphorylation of incoming sugar substrates concomitant with their translocation across the cell membrane. This system is involved in N,N'-diacetylchitobiose transport.